COQ8A (Homo sapiens): relations recorded in Comparative Toxicogenomics Database
This database curates links between chemicals and genes. Its gene-to-gene pairs are inferred by rule, often only because both genes are linked to the same chemical, so the cited papers may not show a direct effect.

COQ8A changes the state of PTK2 [PMID 18319072, 24732427].
COQ8A controls production of ubiquinones [PMID 18319072].
COQ8A has its expression controlled by PPARA [PMID 19710929].
COQ8A is affected by 17beta-estradiol [PMID 22574217]; Copper [PMID 20971185]; N(alpha)-methyl-L-tryptophan [PMID 31054353]; Resveratrol [PMID 23557933]; aflatoxin B1 [PMID 30157460]; all-trans-retinoic acid [PMID 33167477]; aristolochic acid A [PMID 33212167]; atrazine [PMID 22378314, 25929836]; benzo[a]pyrene [PMID 27901495, 32234424]; bisphenol F [PMID 31601247]; cadmium atom [PMID 24376830]; carbonyl cyanide p-trifluoromethoxyphenylhydrazone [PMID 21308897]; cisplatin [PMID 19561079, 21858171, 27392435, 27594783]; copper(II) sulfate [PMID 19549813]; cyclosporin A [PMID 19770486, 20106945, 25562108]; diuron [PMID 35967413]; doxorubicin [PMID 16404146]; ethyl methanesulfonate [PMID 23649840]; formaldehyde [PMID 23649840]; fulvestrant [PMID 31601247]; hydrogen peroxide [PMID 21308897]; kojic acid [PMID 16595896]; methyl methanesulfonate [PMID 23649840]; paracetamol [PMID 21420995, 25704631, 29067470]; pirinixic acid [PMID 19710929].
COQ8A is affected by piroxicam [PMID 21858171]; temozolomide [PMID 31758290]; testosterone [PMID 33359661]; thapsigargin [PMID 22378314]; toluene [PMID 26717081]; tris(2-butoxyethyl) phosphate [PMID 29024780]; tunicamycin [PMID 22378314]; urethane [PMID 28818685].